Organism: Homo sapiens
EC: 2.3.1.225

Reactions
Palmityl-CoA+protein-cysteine = S-palmitoyl protein + Coenzyme A (experimental data)

Associated metabolites
Palmityl-CoA; Coenzyme A

Gene Ontology
Cellular component: integral to membrane
Molecular function: metal ion binding; zinc ion binding; transferase activity, transferring acyl groups

Protein: Probable palmitoyltransferase ZDHHC14 (gene ZDHHC14, UniProt Q8IZN3, HMDBP12014, locus 6q25.3); also called NEW1 domain-containing protein, Zinc finger DHHC domain-containing protein 14, NEW1CP, DHHC-14